# Efna4
Organism: Rattus norvegicus

Receptors in cell-cell communication lists:
- Epha1: listed by ConnectomeDB2025; inferred from the human pair; PMID 22568954
- Epha10: listed by ConnectomeDB2025; inferred from the human pair; PMID 15777695, 33436772
- Epha2: listed by ConnectomeDB2025; inferred from the human pair; PMID 10607706, 15777695, 22568954, 34484860
- Epha3 (Ephrin type-A receptor 3): listed by ConnectomeDB2025; inferred from the human pair; PMID 22568954, 8755474
- Epha4: listed by ConnectomeDB2025; PMID 10366629, 22568954
- Epha5 (Ephrin type-A receptor 5): listed by ConnectomeDB2025; inferred from the human pair; PMID 22568954, 8755474
- Epha6 (Ephrin type-A receptor 6): listed by ConnectomeDB2025; inferred from the human pair; PMID 22568954, 8755474
- Epha7 (Ephrin type-A receptor 7): listed by ConnectomeDB2025; inferred from the human pair; PMID 22568954, 8755474
- Epha8 (Ephrin type-A receptor 8 (Fragment)): listed by ConnectomeDB2025; inferred from the human pair; PMID 10515610, 22568954
- Ephb1 (Ephrin type-B receptor 1): listed by ConnectomeDB2025; inferred from the human pair; PMID 22568954
- Ephb2: listed by ConnectomeDB2025; inferred from the human pair; PMID 22568954
- Ephb3: listed by ConnectomeDB2025; inferred from the human pair; PMID 22568954
- Ephb4: listed by ConnectomeDB2025; inferred from the human pair; PMID 22568954
- Ephb6 (Ephrin type-B receptor 6): listed by ConnectomeDB2025; inferred from the human pair; PMID 22568954